Myristoyl-ACP (cpd11466) in ModelSEED biochemistry

formula C25H48N2O8PRS, charge -2, mass 567.0; SMILES *SC(=O)CCCCCCCCCCCCC

Synonyms: Myristoyl-ACP (n-C14:0ACP); Myristoyl-ACP-n-C14-0ACP; Myristoyl-[acyl-carrier protein]; Tetradecanoyl-[acp]; Tetradecanoyl-[acyl-carrier protein]; tetradecanoyl-[ACP]; tetradecanoyl-acp

KEGG C05761; BiGG myrsACP

Formed in:
- kdo2-lipid a + ACP <=> Lauroyl-KDO2-lipid IV(A) + Myristoyl-ACP (rxn06848, EC 2.3.1.-)
- ATP + Myristic acid + ACP <=> PPi + AMP + Myristoyl-ACP (rxn08014, EC 6.2.1.20)
- 2 NADPH + 2 H+ + Dodecanoyl-ACP + Malonyl-acyl-carrierprotein- <=> H2O + 2 NADP + CO2 + Myristoyl-ACP + ACP (rxn09436)
- Myristoyl-ACP [outside] <=> Myristoyl-ACP [inside] (rxn09762)
- 12 NADPH + 12 H+ + Acetoacetyl-ACP + 5 Malonyl-acyl-carrierprotein- <=> 6 H2O + 12 NADP + 5 CO2 + Myristoyl-ACP + 5 ACP (rxn10097)
- 12 NADPH + 12 H+ + 6 Malonyl-acyl-carrierprotein- + Acyl-[acyl-carrier protein] <=> 6 H2O + 12 NADP + 6 CO2 + Myristoyl-ACP + 6 ACP (rxn11303)
- NADH + (2E)-Tetradecenoyl-CoA <=> NAD + Myristoyl-ACP (rxn12309)
- NADH + 2 H+ + Tetradecenoyl-ACP <=> NAD + Myristoyl-ACP (rxn13850)
- ACP + tetradecanoyl-AMP <=> AMP + H+ + Myristoyl-ACP (rxn55757)
Consumed in:
- NAD + Myristoyl-ACP <=> NADH + 2 H+ + (2E)-Tetradecenoyl-[acp] (rxn05323, EC 1.3.1.9, 2.3.1.86)
- Myristoyl-ACP + Malonyl-acyl-carrierprotein- <=> CO2 + 3-oxohexadecanoyl-acp + ACP (rxn05344, EC 2.3.1.179, 2.3.1.180)
- NADP + Myristoyl-ACP <=> NADPH + 2 H+ + (2E)-Tetradecenoyl-[acp] (rxn05351, EC 1.3.1.10, 2.3.1.85)
- CoA + Myristoyl-ACP <=> Myristoyl-CoA + ACP (rxn05457)
- H+ + Myristoyl-ACP + 1-tetradecanoyl-sn-glycerol 3-phosphate <=> ACP + 1,2-ditetradecanoyl-sn-glycerol 3-phosphate (rxn08084, EC 2.3.1.51)
- Myristoyl-ACP + KDO(2)-lipid IV(A) with palmitoleoyl <=> 2 H+ + ACP + cold adapted KDO(2)-lipid (A) (rxn08418)
- H2O + Myristoyl-ACP <=> H+ + Myristic acid + ACP (rxn08434, EC 3.1.2.14)
- Glycerol-3-phosphate + Myristoyl-ACP <=> ACP + 1-tetradecanoyl-sn-glycerol 3-phosphate (rxn08547, EC 2.3.1.15)
- 3 NADPH + O2 + 2 H+ + Myristoyl-ACP + Malonyl-acyl-carrierprotein- <=> 3 H2O + 3 NADP + CO2 + ACP + Hexadecenoyl-ACP (rxn09430)
- 2 NADPH + H+ + Myristoyl-ACP + Malonyl-acyl-carrierprotein- <=> H2O + 2 NADP + CO2 + ACP + Palmitoyl-ACP (rxn09432)
- Glycerol-3-phosphate + 0.04 Myristoyl-ACP + Octadecenoyl-ACP + 0.14 Hexadecenoyl-ACP + 0.72 Palmitoyl-ACP + 0.1 Tetradecenoyl-ACP <=> 1,2-diacyl-sn-glycerol 3-phosphate + 2 ACP (rxn10109)
- Glycerol-3-phosphate + Myristoyl-ACP + 19carboncyclopropane-ACP <=> 2 ACP + PhosphatidicacidHpspecific (rxn10926)
- NADPH + Myristoyl-ACP + Malonyl-acyl-carrierprotein- <=> NADP + CO2 + 2 H+ + R-3-hydroxypalmitoyl-acyl-carrierprotein- + ACP (rxn10937)
- Glycerol-3-phosphate + 0.0913 Myristoyl-ACP + 0.2941 hexadecanoyl-acp + 0.4359 Octadecenoyl-ACP + 0.0116 Stearoyl-[acyl-carrier protein] + 0.0061 tetradecenoyl-[acyl-carrier protein] + 0.027 hexadecenoyl-[acyl-carrier protein] + 0.1341 11,12-methylene-octadecanoyl-[acyl-carrier protein] <=> ACP + acylglycerol 3-phosphate (rxn11352)
- Glycerol-3-phosphate + 0.1825 Myristoyl-ACP + 0.5883 hexadecanoyl-acp + 0.8718 Octadecenoyl-ACP + 0.0231 Stearoyl-[acyl-carrier protein] + 0.0121 tetradecenoyl-[acyl-carrier protein] + 0.0539 hexadecenoyl-[acyl-carrier protein] + 0.2682 11,12-methylene-octadecanoyl-[acyl-carrier protein] <=> 1,2-diacyl-sn-glycerol 3-phosphate + 2 ACP (rxn11353)
- 0.022 Myristoyl-ACP + 0.717 hexadecanoyl-acp + 0.052 cis-hexadec-7-enoyl-acp + 0.06 octadenoyl-acp + 0.149 cis-octadec-9-enoyl-acp <=> generic acyl-acp for triacylglycerols (rxn12342)
- Myristoyl-ACP + Kdo8N-lipid IV(A) with laurate <=> ACP + Kdo8N-lipid (A) (rxn13696)
- 0.5 O2 + Myristoyl-ACP <=> S-2-hydroxymyristoyl-[acyl-carrier protein] (rxn13793)
- Myristoyl-ACP + KDO2-(palmitoleoyl)-lipid IVA <=> ACP + cold adapted KDO(2)-lipid (A) (rxn49827)
- Myristoyl-ACP + L-lysyl-[protein] <=> H+ + ACP + N(6)-tetradecanoyl-L-lysyl-[protein] (rxn56958)